MNXR167589: very-long-chain enoyl-CoA reductase

Reaction: octacosanoyl-CoA (MNXM145792) + NADP(+) (MNXM5) = (2E)-octacosenoyl-CoA (MNXM145960) + H(+) (MNXM1) + NADPH (MNXM738702)
Mass and charge balanced.
Compounds:
- octacosanoyl-CoA (MNXM145792; chebi:74141), C49H86N7O17P3S, charge -4, SMILES CCCCCCCCCCCCCCCCCCCCCCCCCCCC(=O)SCCNC(=O)CCNC(=O)[C@H](O)C(C)(C)COP(=O)([O-])OP(=O)([O-])OC[C@H]1O[C@@H](N2C=NC3=C2N=CN=C3N)[C@H](O)[C@@H]1OP(=O)([O-])[O-]
- NADP(+) (MNXM5; chebi:58349), C21H25N7O17P3, charge -3, SMILES NC(=O)C1=CC=C[N+]([C@@H]2O[C@H](COP(=O)([O-])OP(=O)([O-])OC[C@H]3O[C@@H](N4C=NC5=C4N=CN=C5N)[C@H](OP(=O)([O-])[O-])[C@@H]3O)[C@@H](O)[C@H]2O)=C1
- (2E)-octacosenoyl-CoA (MNXM145960; chebi:76383), C49H84N7O17P3S, charge -4, SMILES CCCCCCCCCCCCCCCCCCCCCCCCC/C=C/C(=O)SCCNC(=O)CCNC(=O)[C@H](O)C(C)(C)COP(=O)([O-])OP(=O)([O-])OC[C@H]1O[C@@H](N2C=NC3=C2N=CN=C3N)[C@H](O)[C@@H]1OP(=O)([O-])[O-]
- H(+) (MNXM1; mnx:PROTON), H, charge 1, SMILES [H+]
- NADPH (MNXM738702; chebi:57783), C21H26N7O17P3, charge -4, SMILES NC(=O)C1=CN([C@@H]2O[C@H](COP(=O)([O-])OP(=O)([O-])OC[C@H]3O[C@@H](N4C=NC5=C4N=CN=C5N)[C@H](OP(=O)([O-])[O-])[C@@H]3O)[C@@H](O)[C@H]2O)C=CC1
EC numbers: 1.3.1.93 (very-long-chain enoyl-CoA reductase)

The same reaction in each source database:
- MetaCyc RXN-20335: octacosanoyl-CoA + NADP+ <= trans-octacos-2-enoyl-CoA + NADPH + H+
- Rhea 39227: (2E)-octacosenoyl-CoA + NADPH + H(+) = octacosanoyl-CoA + NADP(+)
